Sodium- and chloride-dependent GABA transporter 3 (gene SLC6A11, UniProt P48066, HMDBP02279, locus 3p25.3); also called GAT-3, Solute carrier family 6 member 11

Organism: Homo sapiens
Location: Membrane; Multi-pass membrane protein
General function: Involved in neurotransmitter:sodium symporter activity
Specific function: Terminates the action of GABA by its high affinity sodium-dependent reuptake into presynaptic terminals.
Domains: SNF (PF00209)

Pathways
GABAergic synapse (map04727)

Associated metabolites
Sodium

Gene Ontology
Biological process: neurotransmitter secretion; brain development; transmembrane transport; response to drug
Cellular component: cell projection; integral to plasma membrane; plasma membrane; cytoplasm; integral to membrane
Component: intrinsic to membrane; integral to membrane; membrane part; membrane; integral to plasma membrane; cell part
Function: neurotransmitter transporter activity; neurotransmitter:sodium symporter activity; organic acid transmembrane transporter activity; substrate-specific transmembrane transporter activity; transmembrane transporter activity; organic acid:sodium symporter activity; sodium:amino acid symporter activity; gamma-aminobutyric acid:sodium symporter activity; transporter activity
Molecular function: gamma-aminobutyric acid:sodium symporter activity; neurotransmitter binding; neurotransmitter:sodium symporter activity
Process: establishment of localization; neurotransmitter transport; transport

References
PMID 14702039, PMID 7874447